Compound: Dynorphin
KEGG compound C01574
Also called: Dynorphin A

## Properties
* Sequence: Tyr Gly Gly Phe Leu Arg Arg Ile Arg Pro Lys Leu Lys Trp Asp Asn Gln
* Type: Peptide
* Organism: Homo sapiens

## Networks
* Neuroactive ligand signaling (nt06544)

## Classification
* Compounds with biological roles > Hormones and transmitters > Peptide hormones > Dynorphin
* Bioactive peptides > Neuropeptides > Endogenous opioid peptide

## Cross-references
* CAS: 74913-18-1
* PubChem: 4731
